Organism: Bacillus velezensis (strain DSM 23117 / BGSC 10A6 / LMG 26770 / FZB42) (Bacillus amyloliquefaciens subsp. plantarum)

Sub-pathway: D-glyceraldehyde 3-phosphate and glycerone phosphate from D-glucose
Step 2 of 4: Glucose-6-phosphate isomerase, gene pgi (RBAM_028430), UniProt A7Z848, EC 5.3.1.9
  alpha-D-glucose 6-phosphate = beta-D-fructose 6-phosphate [RHEA:11816]
  Location: Cytoplasm
  Function: Catalyzes the reversible isomerization of glucose-6-phosphate to fructose-6-phosphate.
  Evidence for the pathway: by sequence model
Step 3 of 4: ATP-dependent 6-phosphofructokinase, gene pfkA (RBAM_026240), UniProt A7Z7K6, EC 2.7.1.11
  beta-D-fructose 6-phosphate + ATP = beta-D-fructose 1,6-bisphosphate + ADP + H(+) [RHEA:16109]
  Cofactors: Mg(2+)
  Regulation: Allosterically activated by ADP and other diphosphonucleosides, and allosterically inhibited by phosphoenolpyruvate.
  Location: Cytoplasm
  Function: Catalyzes the phosphorylation of D-fructose 6-phosphate to fructose 1,6-bisphosphate by ATP, the first committing step of glycolysis.
  Evidence for the pathway: by sequence model

Sub-pathway: D-glyceraldehyde 3-phosphate from glycerone phosphate
Step 1 of 1: Triosephosphate isomerase, gene tpiA (RBAM_031280), UniProt A7Z8Y3, EC 5.3.1.1
  D-glyceraldehyde 3-phosphate = dihydroxyacetone phosphate [RHEA:18585]
  Location: Cytoplasm
  Evidence for the pathway: by sequence model

Sub-pathway: pyruvate from D-glyceraldehyde 3-phosphate
Step 3 of 5: 2,3-bisphosphoglycerate-independent phosphoglycerate mutase, gene gpmI (RBAM_031270), UniProt A7Z8Y2, EC 5.4.2.12
  (2R)-2-phosphoglycerate = (2R)-3-phosphoglycerate [RHEA:15901]
  Cofactors: Mn(2+)
  Evidence for the pathway: by sequence model
Step 4 of 5: Enolase, gene eno (RBAM_031260), UniProt A7Z8Y1, EC 4.2.1.11
  (2R)-2-phosphoglycerate = phosphoenolpyruvate + H2O [RHEA:10164]
  Cofactors: Mg(2+)
  Location: Cytoplasm. Secreted. Cell surface
  Evidence for the pathway: by sequence model

Pathway: glycolysis (carbohydrate degradation) in Bacillus velezensis (strain DSM 23117 / BGSC 10A6 / LMG 26770 / FZB42) (Bacillus amyloliquefaciens subsp. plantarum).
